# HDL
Organism: Homo sapiens
Source: UniProt keyword, keyword

Members (17):
APOA1, APOA2, APOA4, APOA5, APOC2, APOE, APOF, APOL1, APOM, APOO, HDLBP, LIPC, PLA2G7, PON1, SAA1, SAA2, SAA4